Pathway figure: Processing of amyloid precursor protein (APP), not drawn to scale
Paper: Are Hippocampal Hypoperfusion and ATP Depletion Prime Movers in the Genesis of Alzheimer’s Disease? A Review of Recent Pertinent Observations from Molecular Biology. Valerie Walker, et al. Int J Mol Sci. 2025 Aug;26(15). PMC12347683, F7

Caption: Processing of amyloid precursor protein (APP), not drawn to scale. Full length APP has three components: a large extracellular domain (light blue and brown) representing around 85% of protein mass, a short transmembrane sequence (brown and dark blue) and a small cytoplasmic domain (dark blue). APP is first cleaved extracellularly. In the non-amyloidogenic pathway (left), α-secretase (α-s) releases a soluble peptide, APPs-α. The 83-residue membrane-bound fragment is then cleaved by γ-secretase (γ-s) in its transmembrane domain releasing a soluble N-terminal fragment, P3 peptide and an intracellular C-terminal fragment (ICTF). In the amyloidogenic pathway (right), β-secretase (β-s, β-APP-cleaving enzyme 1, BACE) cleaves APP at a more proximal site, releasing an N-terminal peptide (light blue). The 99-residue membrane-bound fragment is then cleaved by γ-secretase, possibly at more than one site. ICTF is released into the cytoplasm; Aβ peptides with 39 to 42 residues are discharged extracellularly. They may aggregate, oligomerize, and form fibrils [34,49,249]
